acs-13, Protein ACS-13 (Caenorhabditis elegans)
===============================================

Lipid-related gene in the LIPID MAPS Proteome Database (LMP007908). Gene ID 171643. UniProt Q9N302.

Synonyms: CELE_Y65B4BL.5